hBUBR1:hBUB3:MAD2*:CDC20 complex (hBUBR1:hBUB3:MAD2*:CDC20 complex [cytosol])
Signalling relations curated in SPIKE. Organism: Homo sapiens.
Generated from Reactome hBUBR1_hBUB3_MAD2__CDC20_complex__cytosol_1. Matched to Reactome hBUBR1:hBUB3:MAD2* complex [cytosol]

- Complex with members: BUB3, BUB1B, MAD2L1, CDC20
- Member of: MCC:APC/C complex (complex)